Possible Homo sapiens genes, matched automatically to the figure's text: MALL, TRPV4, IK, GC
Possible Mus musculus genes, matched automatically to the figure's text: Mall, Mal1, Trpv4, Ik, Gc, smc

Caption: Local TRPV4 channel‐dependent Ca2+signaling regulates endothelium‐dependent vasodilation in resistance‐sized PAs. The diagram depicts TRPV4 channel‐dependent endothelial Ca2+signaling mechanisms in small PAs and small mesenteric arteries., , In small PAs, TRPV4 sparklets promote eNOS activity and NO release. P2 purinergic receptor agonist ATP is an endogenous activator of the TRPV4‐eNOS signaling in PAs. Endothelium‐derived NO then causes vasodilation through the activation of SMC guanylyl cyclase (GC)‐protein kinase G (PKG) signaling and GC‐PKG‐independent mechanisms. Blue arrows indicate this pathway. NO also induces activation of endothelial GC‐PKG signaling, which lowers Ca2+‐dependent cooperative opening of TRPV4 channels and limits TRPV4‐mediated vasodilations. This pathway is indicated by red arrows. In small mesenteric arteries, TRPV4 Ca2+ sparklets selectively activate endothelial IK and SK channels, which hyperpolarize EC and SMC membranes. SMC membrane hyperpolarization deactivates voltage‐dependent Ca2+ channels (VDCCs), which results in vasodilation, as described earlier. EC indicates endothelial cells; eNOS, endothelial nitric oxide synthase; NO, nitric oxide; PAs, pulmonary arteries; PKG, protein kinase G; SMC, smooth muscle cell; TRPV4, transient receptor potential vanilloid 4.
Paper: Nitric Oxide–Dependent Feedback Loop Regulates Transient Receptor Potential Vanilloid 4 (TRPV4) Channel Cooperativity and Endothelial Function in Small Pulmonary Arteries. Corina Marziano, et al. J Am Heart Assoc. 2017 Dec;6(12):e007157. PMC5779028, F8
Pathway figure: Local TRPV4 channel‐dependent Ca2+signaling regulates endothelium‐dependent vasodilation in resistance‐sized PAs
